Reaction: 2 4-Ethylphenoxy radical (MNXM1137151) + 2 H2O (WATER) = 2 4-ethylphenol (MNXM6877) + H2O2 (MNXM732620)
Not balanced or not checked.
Compounds:
- 4-Ethylphenoxy radical (MNXM1137151; sabiorkM:26554)
- H2O (WATER; mnx:WATER), H2O, charge 0, SMILES [H]O[H]
- 4-ethylphenol (MNXM6877; chebi:49584), C8H10O, charge 0, SMILES CCC1=CC=C(O)C=C1
- H2O2 (MNXM732620; chebi:16240), H2O2, charge 0, SMILES [H]OO[H]

The same reaction in each source database:
- SABIO-RK: H2O2 + 2 4-Ethylphenol = 2 H2O + 2 4-Ethylphenoxy radical

Names: peroxidase
EC numbers: 1.11.1.7 (peroxidase)
Source identifiers: SABIO-RK 11437
MetaNetX MNXR194716
